Relations of Homo sapiens RAB11FIP3 in Comparative Toxicogenomics Database, through Pathway Commons
This database curates links between chemicals and genes. Its gene-to-gene pairs are inferred by rule, often only because both genes are linked to the same chemical, so the cited papers may not show a direct effect.

RAB11FIP3 has its expression controlled by NOG [PMID 27188386].
RAB11FIP3 is affected by (-)-demecolcine [PMID 23649840]; 2-methylcholine [PMID 21179406]; 2-palmitoylglycerol [PMID 37199045]; Arsenic [PMID 25304211, 32525701]; CGP 52608 [PMID 28238834]; Vincristine [PMID 23649840]; aristolochic acid A [PMID 33212167]; atrazine [PMID 22378314]; benzo[a]pyrene [PMID 27901495]; bisphenol A [PMID 31601247]; caffeine [PMID 35688186]; cisplatin [PMID 27392435]; copper(II) sulfate [PMID 19549813]; cyclosporin A [PMID 27989131]; dorsomorphin [PMID 27188386]; fulvestrant [PMID 31601247]; levonorgestrel [PMID 19074003]; malathion [PMID 32069766]; methyl methanesulfonate [PMID 23649840]; methylmercury chloride [PMID 23179753]; paracetamol [PMID 21420995]; temozolomide [PMID 31758290]; testosterone undecanoate [PMID 19074003]; valproic acid [PMID 23179753, 24383497, 25979313, 26272509, 27188386, 28001369]; vorinostat [PMID 27188386].
RAB11FIP3 is in a complex with RORA.